Curated chemical-gene interactions, Comparative Toxicogenomics Database
Organism: Homo sapiens

The compound binds to protein:
- HSD11B1 (PMID 25526675)

Interactions in context:
- [the compound co-treated with NADP] binds to PECR protein (PMID 25526675)

Compound: Acyl Coenzyme A (MeSH D000214)
